microRNA: hsa-miR-4694-5p
Species: Mus musculus
Database: miRTarBase
Content: experimentally tested microRNA to target interactions; genes are those of the organism named

Weak evidence from HITS-CLIP聽, PMID 24038734 (1):
- Vmp1 (vacuole membrane protein 1)
